RNA-binding protein Nova
KEGG ortholog K14944
Symbol: NOVA

Diseases:
  Neurodevelopmental disorder with structural brain abnormalities (H02470)

Functional classification:
  KEGG Orthology (KO) > Brite Hierarchies > Protein families: genetic information processing > Spliceosome
  Spliceosome > Other splicing related proteins > Spliceosome associated proteins (SAPs) > RNA binding proteins (RBPs)

Genes in model organisms:
  Homo sapiens (human): NOVA1, NOVA2
  Mus musculus (house mouse): Nova2, Nova1
  Drosophila melanogaster (fruit fly): ps
  Caenorhabditis elegans (nematode): nova-1
  Arabidopsis thaliana (thale cress): BTR1L
  Rattus norvegicus (rat): Nova2, Nova1
  Danio rerio (zebrafish): nova2, nova1
  Oryza sativa japonica (Japanese rice): 4331186

References:
  Ule J et al. An RNA map predicting Nova-dependent splicing regulation. Nature 444:580-6 (2006) doi:10.1038/nature05304
  Jensen KB et al. Nova-1 regulates neuron-specific alternative splicing and is essential for neuronal viability. Neuron 25:359-71 (2000) doi:10.1016/S0896-6273(00)80900-9
